STM_v1_0: Glycerophospholipid Metabolism (part 1 of 2)
Organism: Salmonella enterica subsp. enterica serovar Typhimurium str. LT2
226 reactions and 23 genes.

1. Aldose reductase (acetol) (ALR4x)
   Acetol cytosol + H+ + Nicotinamide adenine dinucleotide - reduced → (R)-Propane-1,2-diol + Nicotinamide adenine dinucleotide  (cytosol)
   Genes: gldA [STM4108]

2. Glycerophosphodiester phosphodiesterase (Glycerophosphocholine) (GPDDA1), EC 3.1.4.46, 3.1.4.2
   Sn-Glycero-3-phosphocholine + H2O → Choline + Glycerol 3-phosphate + H+  (cytosol)
   Genes: ugpQ [STM3553]

3. Glycerol-3-phosphate acyltransferase (C12:0) (G3PAT120), EC 2.3.1.15
   Dodecanoyl-ACP (n-C12:0ACP) + Glycerol 3-phosphate → 1-dodecanoyl-sn-glycerol 3-phosphate + Acyl carrier protein  (cytosol)
   Genes: plsB [STM4235]

4. 1-tetradecanoyl-sn-glycerol 3-phosphate O-acyltransferase (n-C12:0) (AGPAT120), EC 2.3.1.51
   1-dodecanoyl-sn-glycerol 3-phosphate + Dodecanoyl-ACP (n-C12:0ACP) → Acyl carrier protein + 1,2-didodecanoyl-sn-glycerol 3-phosphate  (cytosol)
   Genes: plsC [STM3173]

5. CDP-diacylglycerol synthetase (n-C12:0) (DASYN120), EC 2.7.7.41
   CTP + H+ + 1,2-didodecanoyl-sn-glycerol 3-phosphate → CDP-1,2-didodecanoylglycerol + Diphosphate  (cytosol)
   Genes: cdsA [STM0222]

6. CDP-Diacylglycerol pyrophostatase (n-C12:0) (CDAPPA120), EC 3.6.1.26
   CDP-1,2-didodecanoylglycerol + H2O → CMP + 2 H+ + 1,2-didodecanoyl-sn-glycerol 3-phosphate  (cytosol)
   Genes: ushB [STM4064]

7. Phosphatidate phosphatase (n-C12:0) (PAPA120)
   H2O + 1,2-didodecanoyl-sn-glycerol 3-phosphate → 1,2-Diacyl-sn-glycerol (didodecanoyl, n-C12:0) + Phosphate  (cytosol)
   Genes: pgpB [STM1710]

8. Diacylglycerol kinase (n-C12:0) (DAGK120)
   1,2-Diacyl-sn-glycerol (didodecanoyl, n-C12:0) + ATP → ADP + H+ + 1,2-didodecanoyl-sn-glycerol 3-phosphate  (cytosol)
   Genes: dgkA [STM4236]

9. Phosphatidylglycerol synthase (n-C12:0) (PGSA120), EC 2.7.8.5
   CDP-1,2-didodecanoylglycerol + Glycerol 3-phosphate → CMP + H+ + Phosphatidylglycerophosphate (didodecanoyl, n-C12:0)  (cytosol)
   Genes: pgsA [STM1945]

10. Phosphatidylglycerol phosphate phosphatase (n-C14:0) (PGPP120), EC 3.1.3.27
   H2O + Phosphatidylglycerophosphate (didodecanoyl, n-C12:0) → Phosphatidylglycerol (didodecanoyl, n-C12:0) + Phosphate  (cytosol)
   Genes: pgpA [STM0420] or pgpB [STM1710]

11. Lysophospholipase L2 (acyltransferase, 2-acyl-glycerophosphoethanolamine, n-C12:0) (LPLIPAL2ATE120)
   2-Acyl-sn-glycero-3-phosphoethanolamine (n-C12:0) + Phosphatidylglycerol (didodecanoyl, n-C12:0) → Acyl phosphatidylglycerol (n-C12:0) + Sn-Glycero-3-phosphoethanolamine  (cytosol)
   Genes: pldB [STM3961]

12. Glycerophosphodiester phosphodiesterase (Glycerophosphoethanolamine) (GPDDA2), EC 3.1.4.46, 3.1.4.2
   Sn-Glycero-3-phosphoethanolamine + H2O → Ethanolamine + Glycerol 3-phosphate + H+  (cytosol)
   Genes: ugpQ [STM3553]

13. Glycerol-3-phosphate acyltransferase (C14:0) (G3PAT140), EC 2.3.1.15
   Glycerol 3-phosphate + Myristoyl-ACP (n-C14:0ACP) → 1-tetradecanoyl-sn-glycerol 3-phosphate + Acyl carrier protein  (cytosol)
   Genes: plsB [STM4235]

14. 1-tetradecanoyl-sn-glycerol 3-phosphate O-acyltransferase (n-C14:0) (AGPAT140), EC 2.3.1.51
   1-tetradecanoyl-sn-glycerol 3-phosphate + Myristoyl-ACP (n-C14:0ACP) → Acyl carrier protein + 1,2-ditetradecanoyl-sn-glycerol 3-phosphate  (cytosol)
   Genes: plsC [STM3173]

15. CDP-diacylglycerol synthetase (n-C14:0) (DASYN140), EC 2.7.7.41
   CTP + H+ + 1,2-ditetradecanoyl-sn-glycerol 3-phosphate → CDP-1,2-ditetradecanoylglycerol + Diphosphate  (cytosol)
   Genes: cdsA [STM0222]

16. CDP-Diacylglycerol pyrophostatase (n-C14:0) (CDAPPA140), EC 3.6.1.26
   CDP-1,2-ditetradecanoylglycerol + H2O → CMP + 2 H+ + 1,2-ditetradecanoyl-sn-glycerol 3-phosphate  (cytosol)
   Genes: ushB [STM4064]

17. Phosphatidate phosphatase (n-C14:0) (PAPA140)
   H2O + 1,2-ditetradecanoyl-sn-glycerol 3-phosphate → 1,2-Diacyl-sn-glycerol (ditetradecanoyl, n-C14:0) + Phosphate  (cytosol)
   Genes: pgpB [STM1710]

18. Diacylglycerol kinase (n-C14:0) (DAGK140)
   1,2-Diacyl-sn-glycerol (ditetradecanoyl, n-C14:0) + ATP → ADP + H+ + 1,2-ditetradecanoyl-sn-glycerol 3-phosphate  (cytosol)
   Genes: dgkA [STM4236]

19. Phosphatidylglycerol synthase (n-C14:0) (PGSA140)
   CDP-1,2-ditetradecanoylglycerol + Glycerol 3-phosphate → CMP + H+ + Phosphatidylglycerophosphate (ditetradecanoyl, n-C14:0)  (cytosol)
   Genes: pgsA [STM1945]

20. Phosphatidylglycerol phosphate phosphatase (n-C14:0) (PGPP140)
   H2O + Phosphatidylglycerophosphate (ditetradecanoyl, n-C14:0) → Phosphatidylglycerol (ditetradecanoyl, n-C14:0) + Phosphate  (cytosol)
   Genes: pgpA [STM0420] or pgpB [STM1710]

21. Lysophospholipase L2 (acyltransferase, 2-acyl-glycerophosphoethanolamine, n-C14:0) (LPLIPAL2ATE140)
   2-Acyl-sn-glycero-3-phosphoethanolamine (n-C14:0) + Phosphatidylglycerol (ditetradecanoyl, n-C14:0) → Acyl phosphatidylglycerol (n-C14:0) + Sn-Glycero-3-phosphoethanolamine  (cytosol)
   Genes: pldB [STM3961]

22. Lysophospholipase L2 (acyltransferase, 2-acyl-glycerophosphoglycerol, n-C14:0) (LPLIPAL2ATG140)
   2-Acyl-sn-glycero-3-phosphoglycerol (n-C14:0) + Phosphatidylglycerol (ditetradecanoyl, n-C14:0) → Acyl phosphatidylglycerol (n-C14:0) + Glycerophosphoglycerol  (cytosol)
   Genes: pldB [STM3961]

23. Glycerophosphodiester phosphodiesterase (Glycerophosphoglycerol) (GPDDA4), EC 3.1.4.46
   Glycerophosphoglycerol + H2O → Glycerol 3-phosphate + Glycerol + H+  (cytosol)
   Genes: ugpQ [STM3553]

24. Glycerol-3-phosphate acyltransferase (C14:1) (G3PAT141), EC 2.3.1.15
   Glycerol 3-phosphate + Cis-tetradec-7-enoyl-[acyl-carrier protein] (n-C14:1) → 1-tetradec-7-enoyl-sn-glycerol 3-phosphate + Acyl carrier protein  (cytosol)
   Genes: plsB [STM4235]

25. 1-tetradec-7-enoyl-sn-glycerol 3-phosphate O-acyltransferase (n-C14:1) (AGPAT141), EC 2.3.1.51
   1-tetradec-7-enoyl-sn-glycerol 3-phosphate + Cis-tetradec-7-enoyl-[acyl-carrier protein] (n-C14:1) → Acyl carrier protein + 1,2-ditetradec-7-enoyl-sn-glycerol 3-phosphate  (cytosol)
   Genes: plsC [STM3173]

26. CDP-diacylglycerol synthetase (n-C14:1) (DASYN141), EC 2.7.7.41
   CTP + H+ + 1,2-ditetradec-7-enoyl-sn-glycerol 3-phosphate → CDP-1,2-ditetradec-7-enoylglycerol + Diphosphate  (cytosol)
   Genes: cdsA [STM0222]

27. CDP-Diacylglycerol pyrophostatase (n-C14:1) (CDAPPA141), EC 3.6.1.26
   CDP-1,2-ditetradec-7-enoylglycerol + H2O → CMP + 2 H+ + 1,2-ditetradec-7-enoyl-sn-glycerol 3-phosphate  (cytosol)
   Genes: ushB [STM4064]

28. Phosphatidate phosphatase (n-C14:1) (PAPA141)
   H2O + 1,2-ditetradec-7-enoyl-sn-glycerol 3-phosphate → 1,2-Diacyl-sn-glycerol (ditetradec-7-enoyl, n-C14:1) + Phosphate  (cytosol)
   Genes: pgpB [STM1710]

29. Diacylglycerol kinase (n-C14:1) (DAGK141)
   1,2-Diacyl-sn-glycerol (ditetradec-7-enoyl, n-C14:1) + ATP → ADP + H+ + 1,2-ditetradec-7-enoyl-sn-glycerol 3-phosphate  (cytosol)
   Genes: dgkA [STM4236]

30. Phosphatidylglycerol synthase (n-C14:1) (PGSA141)
   CDP-1,2-ditetradec-7-enoylglycerol + Glycerol 3-phosphate → CMP + H+ + Phosphatidylglycerophosphate (ditetradec-7-enoyl, n-C14:1)  (cytosol)
   Genes: pgsA [STM1945]

31. Phosphatidylglycerol phosphate phosphatase (n-C14:1) (PGPP141)
   H2O + Phosphatidylglycerophosphate (ditetradec-7-enoyl, n-C14:1) → Phosphatidylglycerol (ditetradec-7-enoyl, n-C14:1) + Phosphate  (cytosol)
   Genes: pgpA [STM0420] or pgpB [STM1710]

32. Lysophospholipase L2 (acyltransferase, 2-acyl-glycerophosphoethanolamine, n-C14:1) (LPLIPAL2ATE141)
   2-Acyl-sn-glycero-3-phosphoethanolamine (n-C14:1) + Phosphatidylglycerol (ditetradec-7-enoyl, n-C14:1) → Acyl phosphatidylglycerol (n-C14:1) + Sn-Glycero-3-phosphoethanolamine  (cytosol)
   Genes: pldB [STM3961]

33. Lysophospholipase L2 (acyltransferase, 2-acyl-glycerophosphoglycerol, n-C14:1) (LPLIPAL2ATG141)
   2-Acyl-sn-glycero-3-phosphoglycerol (n-C14:1) + Phosphatidylglycerol (ditetradec-7-enoyl, n-C14:1) → Acyl phosphatidylglycerol (n-C14:1) + Glycerophosphoglycerol  (cytosol)
   Genes: pldB [STM3961]

34. Phosphatidylserine syntase (n-C14:1) (PSSA141)
   CDP-1,2-ditetradec-7-enoylglycerol + L-Serine → CMP + H+ + Phosphatidylserine (ditetradec-7-enoyl, n-C14:1)  (cytosol)
   Genes: pssA [STM2652]

35. Phosphatidylserine decarboxylase (n-C14:1) (PSD141)
   H+ + Phosphatidylserine (ditetradec-7-enoyl, n-C14:1) → CO2 + Phosphatidylethanolamine (ditetradec-7-enoyl, n-C14:1)  (cytosol)
   Genes: psd [STM4348]

36. Glycerol-3-phosphate acyltransferase (C16:0) (G3PAT160), EC 2.3.1.15
   Glycerol 3-phosphate + Palmitoyl-ACP (n-C16:0ACP) → 1-hexadecanoyl-sn-glycerol 3-phosphate + Acyl carrier protein  (cytosol)
   Genes: plsB [STM4235]

37. 1-hexadecanoyl-sn-glycerol 3-phosphate O-acyltransferase (n-C16:0) (AGPAT160), EC 2.3.1.51
   1-hexadecanoyl-sn-glycerol 3-phosphate + Palmitoyl-ACP (n-C16:0ACP) → Acyl carrier protein + 1,2-dihexadecanoyl-sn-glycerol 3-phosphate  (cytosol)
   Genes: plsC [STM3173]

38. CDP-diacylglycerol synthetase (n-C16:0) (DASYN160), EC 2.7.7.41
   CTP + H+ + 1,2-dihexadecanoyl-sn-glycerol 3-phosphate → CDP-1,2-dihexadecanoylglycerol + Diphosphate  (cytosol)
   Genes: cdsA [STM0222]

39. CDP-Diacylglycerol pyrophostatase (n-C16:0) (CDAPPA160), EC 3.6.1.26
   CDP-1,2-dihexadecanoylglycerol + H2O → CMP + 2 H+ + 1,2-dihexadecanoyl-sn-glycerol 3-phosphate  (cytosol)
   Genes: ushB [STM4064]

40. Phosphatidate phosphatase (n-C16:0) (PAPA160), EC 3.1.3.4
   H2O + 1,2-dihexadecanoyl-sn-glycerol 3-phosphate → 1,2-Diacyl-sn-glycerol (dihexadecanoyl, n-C16:0) + Phosphate  (cytosol)
   Genes: pgpB [STM1710]

41. Diacylglycerol kinase (n-C16:0) (DAGK160), EC 2.7.1.107
   1,2-Diacyl-sn-glycerol (dihexadecanoyl, n-C16:0) + ATP → ADP + H+ + 1,2-dihexadecanoyl-sn-glycerol 3-phosphate  (cytosol)
   Genes: dgkA [STM4236]

42. Phosphatidylglycerol synthase (n-C16:0) (PGSA160), EC 2.7.8.5
   CDP-1,2-dihexadecanoylglycerol + Glycerol 3-phosphate → CMP + H+ + Phosphatidylglycerophosphate (dihexadecanoyl, n-C16:0)  (cytosol)
   Genes: pgsA [STM1945]

43. Phosphatidylglycerol phosphate phosphatase (n-C16:0) (PGPP160), EC 3.1.3.27
   H2O + Phosphatidylglycerophosphate (dihexadecanoyl, n-C16:0) → Phosphatidylglycerol (dihexadecanoyl, n-C16:0) + Phosphate  (cytosol)
   Genes: pgpA [STM0420] or pgpB [STM1710]

44. Lysophospholipase L2 (acyltransferase, 2-acyl-glycerophosphoethanolamine, n-C16:0) (LPLIPAL2ATE160)
   2-Acyl-sn-glycero-3-phosphoethanolamine (n-C16:0) + Phosphatidylglycerol (dihexadecanoyl, n-C16:0) → Acyl phosphatidylglycerol (n-C16:0) + Sn-Glycero-3-phosphoethanolamine  (cytosol)
   Genes: pldB [STM3961]

45. Lysophospholipase L2 (acyltransferase, 2-acyl-glycerophosphoglycerol, n-C16:0) (LPLIPAL2ATG160)
   2-Acyl-sn-glycero-3-phosphoglycerol (n-C16:0) + Phosphatidylglycerol (dihexadecanoyl, n-C16:0) → Acyl phosphatidylglycerol (n-C16:0) + Glycerophosphoglycerol  (cytosol)
   Genes: pldB [STM3961]

46. Phosphatidylserine syntase (n-C16:0) (PSSA160), EC 2.7.8.8
   CDP-1,2-dihexadecanoylglycerol + L-Serine → CMP + H+ + Phosphatidylserine (dihexadecanoyl, n-C16:0)  (cytosol)
   Genes: pssA [STM2652]

47. Phosphatidylserine decarboxylase (n-C16:0) (PSD160), EC 4.1.1.65
   H+ + Phosphatidylserine (dihexadecanoyl, n-C16:0) → CO2 + Phosphatidylethanolamine (dihexadecanoyl, n-C16:0)  (cytosol)
   Genes: psd [STM4348]

48. Glycerol-3-phosphate acyltransferase (C16:1) (G3PAT161), EC 2.3.1.15
   Glycerol 3-phosphate + Cis-hexadec-9-enoyl-[acyl-carrier protein] (n-C16:1) → 1-hexadec-9-enoyl-sn-glycerol 3-phosphate + Acyl carrier protein  (cytosol)
   Genes: plsB [STM4235]

49. 1-hexadec-7-enoyl-sn-glycerol 3-phosphate O-acyltransferase (n-C16:1) (AGPAT161), EC 2.3.1.51
   1-hexadec-9-enoyl-sn-glycerol 3-phosphate + Cis-hexadec-9-enoyl-[acyl-carrier protein] (n-C16:1) → Acyl carrier protein + 1,2-dihexadec-9-enoyl-sn-glycerol 3-phosphate  (cytosol)
   Genes: plsC [STM3173]

50. CDP-diacylglycerol synthetase (n-C16:1) (DASYN161), EC 2.7.7.41
   CTP + H+ + 1,2-dihexadec-9-enoyl-sn-glycerol 3-phosphate → CDP-1,2-dihexadec-9-enoylglycerol + Diphosphate  (cytosol)
   Genes: cdsA [STM0222]

51. CDP-Diacylglycerol pyrophostatase (n-C16:1) (CDAPPA161), EC 3.6.1.26
   CDP-1,2-dihexadec-9-enoylglycerol + H2O → CMP + 2 H+ + 1,2-dihexadec-9-enoyl-sn-glycerol 3-phosphate  (cytosol)
   Genes: ushB [STM4064]

52. Phosphatidate phosphatase (n-C16:1) (PAPA161)
   H2O + 1,2-dihexadec-9-enoyl-sn-glycerol 3-phosphate → 1,2-Diacyl-sn-glycerol (dihexadec-9-enoyl, n-C16:1) + Phosphate  (cytosol)
   Genes: pgpB [STM1710]

53. Diacylglycerol kinase (n-C16:1) (DAGK161)
   1,2-Diacyl-sn-glycerol (dihexadec-9-enoyl, n-C16:1) + ATP → ADP + H+ + 1,2-dihexadec-9-enoyl-sn-glycerol 3-phosphate  (cytosol)
   Genes: dgkA [STM4236]

54. Phosphatidylglycerol synthase (n-C16:1) (PGSA161), EC 2.7.8.5
   CDP-1,2-dihexadec-9-enoylglycerol + Glycerol 3-phosphate → CMP + H+ + Phosphatidylglycerophosphate (dihexadec-9-enoyl, n-C16:1)  (cytosol)
   Genes: pgsA [STM1945]

55. Phosphatidylglycerol phosphate phosphatase (n-C16:1) (PGPP161), EC 3.1.3.27
   H2O + Phosphatidylglycerophosphate (dihexadec-9-enoyl, n-C16:1) → Phosphatidylglycerol (dihexadec-9-enoyl, n-C16:1) + Phosphate  (cytosol)
   Genes: pgpA [STM0420] or pgpB [STM1710]

56. Cyclopropane fatty acid synthase (Phosphatidylglycerol, n-C16:0) (CFAS160G), EC 2.1.1.79
   2 S-Adenosyl-L-methionine + Phosphatidylglycerol (dihexadec-9-enoyl, n-C16:1) → 2 S-Adenosyl-L-homocysteine + Cyclopropane phosphatidylglycerol (dihexadec-9,10-cyclo-anoyl, n-C16:0 cyclo) + 2 H+  (cytosol)
   Genes: cfa [STM1427]

57. Lysophospholipase L2 (acyltransferase, 2-acyl-glycerophosphoethanolamine, n-C16:1) (LPLIPAL2ATE161)
   2-Acyl-sn-glycero-3-phosphoethanolamine (n-C16:1) + Phosphatidylglycerol (dihexadec-9-enoyl, n-C16:1) → Acyl phosphatidylglycerol (n-C16:1) + Sn-Glycero-3-phosphoethanolamine  (cytosol)
   Genes: pldB [STM3961]

58. Lysophospholipase L2 (acyltransferase, 2-acyl-glycerophosphoglycerol, n-C16:1) (LPLIPAL2ATG161)
   2-Acyl-sn-glycero-3-phosphoglycerol (n-C16:1) + Phosphatidylglycerol (dihexadec-9-enoyl, n-C16:1) → Acyl phosphatidylglycerol (n-C16:1) + Glycerophosphoglycerol  (cytosol)
   Genes: pldB [STM3961]

59. Phosphatidylserine syntase (n-C16:1) (PSSA161), EC 2.7.8.8
   CDP-1,2-dihexadec-9-enoylglycerol + L-Serine → CMP + H+ + Phosphatidylserine (dihexadec-9-enoyl, n-C16:1)  (cytosol)
   Genes: pssA [STM2652]

60. Phosphatidylserine decarboxylase (n-C16:1) (PSD161), EC 4.1.1.65
   H+ + Phosphatidylserine (dihexadec-9-enoyl, n-C16:1) → CO2 + Phosphatidylethanolamine (dihexadec-9enoyl, n-C16:1)  (cytosol)
   Genes: psd [STM4348]

61. Cyclopropane fatty acid synthase (Phosphatidylethanolamine, n-C16:0) (CFAS160E), EC 2.1.1.79
   2 S-Adenosyl-L-methionine + Phosphatidylethanolamine (dihexadec-9enoyl, n-C16:1) → 2 S-Adenosyl-L-homocysteine + Cyclopropane phosphatidylethanolamine (dihexadec-9,10-cyclo-anoyl, n-C16:0 cyclo) + 2 H+  (cytosol)
   Genes: cfa [STM1427]

62. Glycerol-3-phosphate acyltransferase (C18:0) (G3PAT180), EC 2.3.1.15
   Glycerol 3-phosphate + Octadecanoyl-ACP (n-C18:0ACP) → 1-octadecanoyl-sn-glycerol 3-phosphate + Acyl carrier protein  (cytosol)
   Genes: plsB [STM4235]

63. 1-octadecanoyl-sn-glycerol 3-phosphate O-acyltransferase (n-C18:0) (AGPAT180), EC 2.3.1.51
   1-octadecanoyl-sn-glycerol 3-phosphate + Octadecanoyl-ACP (n-C18:0ACP) → Acyl carrier protein + 1,2-dioctadecanoyl-sn-glycerol 3-phosphate  (cytosol)
   Genes: plsC [STM3173]

64. CDP-diacylglycerol synthetase (n-C18:0) (DASYN180), EC 2.7.7.41
   CTP + H+ + 1,2-dioctadecanoyl-sn-glycerol 3-phosphate → CDP-1,2-dioctadecanoylglycerol + Diphosphate  (cytosol)
   Genes: cdsA [STM0222]

65. CDP-Diacylglycerol pyrophostatase (n-C18:0) (CDAPPA180), EC 3.6.1.26
   CDP-1,2-dioctadecanoylglycerol + H2O → CMP + 2 H+ + 1,2-dioctadecanoyl-sn-glycerol 3-phosphate  (cytosol)
   Genes: ushB [STM4064]

66. Phosphatidate phosphatase (n-C18:0) (PAPA180)
   H2O + 1,2-dioctadecanoyl-sn-glycerol 3-phosphate → 1,2-Diacyl-sn-glycerol (dioctadecanoyl, n-C18:0) + Phosphate  (cytosol)
   Genes: pgpB [STM1710]

67. Diacylglycerol kinase (n-C18:0) (DAGK180)
   1,2-Diacyl-sn-glycerol (dioctadecanoyl, n-C18:0) + ATP → ADP + H+ + 1,2-dioctadecanoyl-sn-glycerol 3-phosphate  (cytosol)
   Genes: dgkA [STM4236]

68. Phosphatidylglycerol synthase (n-C18:0) (PGSA180), EC 2.7.8.5
   CDP-1,2-dioctadecanoylglycerol + Glycerol 3-phosphate → CMP + H+ + Phosphatidylglycerophosphate (dioctadecanoyl, n-C18:0)  (cytosol)
   Genes: pgsA [STM1945]

69. Phosphatidylglycerol phosphate phosphatase (n-C18:0) (PGPP180), EC 3.1.3.27
   H2O + Phosphatidylglycerophosphate (dioctadecanoyl, n-C18:0) → Phosphatidylglycerol (dioctadecanoyl, n-C18:0) + Phosphate  (cytosol)
   Genes: pgpA [STM0420] or pgpB [STM1710]

70. Lysophospholipase L2 (acyltransferase, 2-acyl-glycerophosphoethanolamine, n-C18:0) (LPLIPAL2ATE180)
   2-Acyl-sn-glycero-3-phosphoethanolamine (n-C18:0) + Phosphatidylglycerol (dioctadecanoyl, n-C18:0) → Acyl phosphatidylglycerol (n-C18:0) + Sn-Glycero-3-phosphoethanolamine  (cytosol)
   Genes: pldB [STM3961]

71. Lysophospholipase L2 (acyltransferase, 2-acyl-glycerophosphoglycerol, n-C18:0) (LPLIPAL2ATG180)
   2-Acyl-sn-glycero-3-phosphoglycerol (n-C18:0) + Phosphatidylglycerol (dioctadecanoyl, n-C18:0) → Acyl phosphatidylglycerol (n-C18:0) + Glycerophosphoglycerol  (cytosol)
   Genes: pldB [STM3961]

72. Phosphatidylserine syntase (n-C18:0) (PSSA180), EC 2.7.8.8
   CDP-1,2-dioctadecanoylglycerol + L-Serine → CMP + H+ + Phosphatidylserine (dioctadecanoyl, n-C18:0)  (cytosol)
   Genes: pssA [STM2652]

73. Phosphatidylserine decarboxylase (n-C18:0) (PSD180), EC 4.1.1.65
   H+ + Phosphatidylserine (dioctadecanoyl, n-C18:0) → CO2 + Phosphatidylethanolamine (dioctadecanoyl, n-C18:0)  (cytosol)
   Genes: psd [STM4348]

74. Glycerol-3-phosphate acyltransferase (C18:1) (G3PAT181), EC 2.3.1.15
   Glycerol 3-phosphate + Cis-octadec-11-enoyl-[acyl-carrier protein] (n-C18:1) → 1-octadec-11-enoyl-sn-glycerol 3-phosphate + Acyl carrier protein  (cytosol)
   Genes: plsB [STM4235]

75. 1-octadec-7-enoyl-sn-glycerol 3-phosphate O-acyltransferase (n-C18:1) (AGPAT181), EC 2.3.1.51
   1-octadec-11-enoyl-sn-glycerol 3-phosphate + Cis-octadec-11-enoyl-[acyl-carrier protein] (n-C18:1) → Acyl carrier protein + 1,2-dioctadec-11-enoyl-sn-glycerol 3-phosphate  (cytosol)
   Genes: plsC [STM3173]

76. CDP-diacylglycerol synthetase (n-C18:1) (DASYN181), EC 2.7.7.41
   CTP + H+ + 1,2-dioctadec-11-enoyl-sn-glycerol 3-phosphate → CDP-1,2-dioctadec-11-enoylglycerol + Diphosphate  (cytosol)
   Genes: cdsA [STM0222]

77. CDP-Diacylglycerol pyrophostatase (n-C18:1) (CDAPPA181), EC 3.6.1.26
   CDP-1,2-dioctadec-11-enoylglycerol + H2O → CMP + 2 H+ + 1,2-dioctadec-11-enoyl-sn-glycerol 3-phosphate  (cytosol)
   Genes: ushB [STM4064]

78. Phosphatidate phosphatase (n-C18:1) (PAPA181)
   H2O + 1,2-dioctadec-11-enoyl-sn-glycerol 3-phosphate → 1,2-Diacyl-sn-glycerol (dioctadec-11-enoyl, n-C18:1) + Phosphate  (cytosol)
   Genes: pgpB [STM1710]

79. Diacylglycerol kinase (n-C18:1) (DAGK181)
   1,2-Diacyl-sn-glycerol (dioctadec-11-enoyl, n-C18:1) + ATP → ADP + H+ + 1,2-dioctadec-11-enoyl-sn-glycerol 3-phosphate  (cytosol)
   Genes: dgkA [STM4236]

80. Phosphatidylglycerol synthase (n-C18:1) (PGSA181), EC 2.7.8.5
   CDP-1,2-dioctadec-11-enoylglycerol + Glycerol 3-phosphate → CMP + H+ + Phosphatidylglycerophosphate (dioctadec-11-enoyl, n-C18:1)  (cytosol)
   Genes: pgsA [STM1945]

81. Phosphatidylglycerol phosphate phosphatase (n-C18:1) (PGPP181), EC 3.1.3.27
   H2O + Phosphatidylglycerophosphate (dioctadec-11-enoyl, n-C18:1) → Phosphatidylglycerol (dioctadec-11-enoyl, n-C18:1) + Phosphate  (cytosol)
   Genes: pgpB [STM1710] or pgpA [STM0420]

82. Cyclopropane fatty acid synthase (Phosphatidylglycerol, n-C18:0) (CFAS180G), EC 2.1.1.79
   2 S-Adenosyl-L-methionine + Phosphatidylglycerol (dioctadec-11-enoyl, n-C18:1) → 2 S-Adenosyl-L-homocysteine + Cyclopropane phosphatidylglycerol (dioctadec-11,12-cyclo-anoyl, n-C18:0 cyclo) + 2 H+  (cytosol)
   Genes: cfa [STM1427]

83. Lysophospholipase L2 (acyltransferase, 2-acyl-glycerophosphoethanolamine, n-C18:1) (LPLIPAL2ATE181)
   2-Acyl-sn-glycero-3-phosphoethanolamine (n-C18:1) + Phosphatidylglycerol (dioctadec-11-enoyl, n-C18:1) → Acyl phosphatidylglycerol (n-C18:1) + Sn-Glycero-3-phosphoethanolamine  (cytosol)
   Genes: pldB [STM3961]

84. Lysophospholipase L2 (acyltransferase, 2-acyl-glycerophosphoglycerol, n-C18:1) (LPLIPAL2ATG181)
   2-Acyl-sn-glycero-3-phosphoglycerol (n-C18:1) + Phosphatidylglycerol (dioctadec-11-enoyl, n-C18:1) → Acyl phosphatidylglycerol (n-C18:1) + Glycerophosphoglycerol  (cytosol)
   Genes: pldB [STM3961]

85. Phosphatidylserine syntase (n-C18:1) (PSSA181), EC 2.7.8.8
   CDP-1,2-dioctadec-11-enoylglycerol + L-Serine → CMP + H+ + Phosphatidylserine (dioctadec-11-enoyl, n-C18:1)  (cytosol)
   Genes: pssA [STM2652]

86. Phosphatidylserine decarboxylase (n-C18:1) (PSD181), EC 4.1.1.65
   H+ + Phosphatidylserine (dioctadec-11-enoyl, n-C18:1) → CO2 + Phosphatidylethanolamine (dioctadec-11-enoyl, n-C18:1)  (cytosol)
   Genes: psd [STM4348]

87. Cyclopropane fatty acid synthase (Phosphatidylethanolamine, n-C18:0) (CFAS180E), EC 2.1.1.79
   2 S-Adenosyl-L-methionine + Phosphatidylethanolamine (dioctadec-11-enoyl, n-C18:1) → 2 S-Adenosyl-L-homocysteine + Cyclopropane phosphatidylethanolamine (dioctadec-11,12-cyclo-anoyl, n-C18:0 cyclo) + 2 H+  (cytosol)
   Genes: cfa [STM1427]

88. Phosphatidylserine syntase (n-C14:0) (PSSA140)
   CDP-1,2-ditetradecanoylglycerol + L-Serine → CMP + H+ + Phosphatidylserine (ditetradecanoyl, n-C14:0)  (cytosol)
   Genes: pssA [STM2652]

89. Phosphatidylserine decarboxylase (n-C14:0) (PSD140)
   H+ + Phosphatidylserine (ditetradecanoyl, n-C14:0) → CO2 + Phosphatidylethanolamine (ditetradecanoyl, n-C14:0)  (cytosol)
   Genes: psd [STM4348]

90. Lysophospholipase L2 (acyltransferase, 2-acyl-glycerophosphoglycerol, n-C12:0) (LPLIPAL2ATG120)
   2-Acyl-sn-glycero-3-phosphoglycerol (n-C12:0) + Phosphatidylglycerol (didodecanoyl, n-C12:0) → Acyl phosphatidylglycerol (n-C12:0) + Glycerophosphoglycerol  (cytosol)
   Genes: pldB [STM3961]

91. Phosphatidylserine syntase (n-C12:0) (PSSA120), EC 2.7.8.8
   CDP-1,2-didodecanoylglycerol + L-Serine → CMP + H+ + Phosphatidylserine (didodecanoyl, n-C12:0)  (cytosol)
   Genes: pssA [STM2652]

92. Phosphatidylserine decarboxylase (n-C12:0) (PSD120), EC 4.1.1.65
   H+ + Phosphatidylserine (didodecanoyl, n-C12:0) → CO2 + Phosphatidylethanolamine (didodecanoyl, n-C12:0)  (cytosol)
   Genes: psd [STM4348]

93. Glycerophosphodiester phosphodiesterase (Glycerophosphocholine) (GPDDA1pp), EC 3.1.4.46, 3.1.4.2
   Sn-Glycero-3-phosphocholine + H2O → Choline + Glycerol 3-phosphate + H+  (periplasm)
   Genes: glpQ [STM2282]

94. Glycerophosphodiester phosphodiesterase (Glycerophosphoserine) (GPDDA3), EC 3.1.4.46
   Glycerophosphoserine + H2O → Glycerol 3-phosphate + H+ + L-Serine  (cytosol)
   Genes: ugpQ [STM3553]

95. Glycerophosphodiester phosphodiesterase (Glycerophosphoserine) (GPDDA3pp), EC 3.1.4.46
   Glycerophosphoserine + H2O → Glycerol 3-phosphate + H+ + L-Serine  (periplasm)
   Genes: glpQ [STM2282]

96. Glycerophosphodiester phosphodiesterase (Glycerophosphoinositol) (GPDDA5), EC 3.1.4.44
   Sn-Glycero-3-phospho-1-inositol + H2O → Glycerol 3-phosphate + H+ + Myo-Inositol  (cytosol)
   Genes: ugpQ [STM3553]

97. Glycerophosphodiester phosphodiesterase (Glycerophosphoinositol) (GPDDA5pp), EC 3.1.4.44
   Sn-Glycero-3-phospho-1-inositol + H2O → Glycerol 3-phosphate + H+ + Myo-Inositol  (periplasm)
   Genes: glpQ [STM2282]

98. Lysophospholipase L2 (2-acylglycerophosphotidate, n-C16:1) (LPLIPAL2A161)
   2-hexadec-9-enoyl-sn-glycerol 3-phosphate + H2O → Glycerol 3-phosphate + 2 H+ + Hexadecenoate (n-C16:1)  (cytosol)
   Genes: pldB [STM3961]

99. 2-acyl-glycerophospho-ethanolamine acyltransferase (n-C16:1) (2AGPEAT161)
   2-Acyl-sn-glycero-3-phosphoethanolamine (n-C16:1) + ATP + Hexadecenoate (n-C16:1) → AMP + Phosphatidylethanolamine (dihexadec-9enoyl, n-C16:1) + Diphosphate  (cytosol)
   Genes: aas [STM3010]

100. 2-acyl-glycerophospho-glycerol acyltransferase (n-C16:1) (2AGPGAT161)
   2-Acyl-sn-glycero-3-phosphoglycerol (n-C16:1) + ATP + Hexadecenoate (n-C16:1) → AMP + Phosphatidylglycerol (dihexadec-9-enoyl, n-C16:1) + Diphosphate  (cytosol)
   Genes: aas [STM3010]

101. Lysophospholipase L2 (2-acylglycerophosphotidate, n-C18:0) (LPLIPAL2A180), EC 3.1.1.5
   2-octadecanoyl-sn-glycerol 3-phosphate + H2O → Glycerol 3-phosphate + 2 H+ + Octadecanoate (n-C18:0)  (cytosol)
   Genes: pldB [STM3961]

102. 2-acyl-glycerophospho-ethanolamine acyltransferase (n-C18:0) (2AGPEAT180), EC 2.3.1.40
   2-Acyl-sn-glycero-3-phosphoethanolamine (n-C18:0) + ATP + Octadecanoate (n-C18:0) → AMP + Phosphatidylethanolamine (dioctadecanoyl, n-C18:0) + Diphosphate  (cytosol)
   Genes: aas [STM3010]

103. 2-acyl-glycerophospho-glycerol acyltransferase (n-C18:0) (2AGPGAT180)
   2-Acyl-sn-glycero-3-phosphoglycerol (n-C18:0) + ATP + Octadecanoate (n-C18:0) → AMP + Phosphatidylglycerol (dioctadecanoyl, n-C18:0) + Diphosphate  (cytosol)
   Genes: aas [STM3010]

104. Lysophospholipase L2 (2-acylglycerophosphotidate, n-C18:1) (LPLIPAL2A181)
   2-octadec-11-enoyl-sn-glycerol 3-phosphate + H2O → Glycerol 3-phosphate + 2 H+ + Octadecenoate (n-C18:1)  (cytosol)
   Genes: pldB [STM3961]

105. 2-acyl-glycerophospho-ethanolamine acyltransferase (n-C18:1) (2AGPEAT181)
   2-Acyl-sn-glycero-3-phosphoethanolamine (n-C18:1) + ATP + Octadecenoate (n-C18:1) → AMP + Phosphatidylethanolamine (dioctadec-11-enoyl, n-C18:1) + Diphosphate  (cytosol)
   Genes: aas [STM3010]

106. 2-acyl-glycerophospho-glycerol acyltransferase (n-C18:1) (2AGPGAT181)
   2-Acyl-sn-glycero-3-phosphoglycerol (n-C18:1) + ATP + Octadecenoate (n-C18:1) → AMP + Phosphatidylglycerol (dioctadec-11-enoyl, n-C18:1) + Diphosphate  (cytosol)
   Genes: aas [STM3010]

107. Lysophospholipase L2 (2-acylglycerophosphotidate, n-C12:0) (LPLIPAL2A120), EC 3.1.1.5
   2-dodecanoyl-sn-glycerol 3-phosphate + H2O → Dodecanoate (n-C12:0) + Glycerol 3-phosphate + 2 H+  (cytosol)
   Genes: pldB [STM3961]

108. 2-acyl-glycerophospho-ethanolamine acyltransferase (n-C12:0) (2AGPEAT120)
   2-Acyl-sn-glycero-3-phosphoethanolamine (n-C12:0) + ATP + Dodecanoate (n-C12:0) → AMP + Phosphatidylethanolamine (didodecanoyl, n-C12:0) + Diphosphate  (cytosol)
   Genes: aas [STM3010]

109. 2-acyl-glycerophospho-glycerol acyltransferase (n-C12:0) (2AGPGAT120)
   2-Acyl-sn-glycero-3-phosphoglycerol (n-C12:0) + ATP + Dodecanoate (n-C12:0) → AMP + Phosphatidylglycerol (didodecanoyl, n-C12:0) + Diphosphate  (cytosol)
   Genes: aas [STM3010]

110. Lysophospholipase L2 (2-acylglycerophosphotidate, n-C14:0) (LPLIPAL2A140), EC 3.1.1.5
   2-tetradecanoyl-sn-glycerol 3-phosphate + H2O → Glycerol 3-phosphate + 2 H+ + Tetradecanoate (n-C14:0)  (cytosol)
   Genes: pldB [STM3961]

111. 2-acyl-glycerophospho-ethanolamine acyltransferase (n-C14:0) (2AGPEAT140)
   2-Acyl-sn-glycero-3-phosphoethanolamine (n-C14:0) + ATP + Tetradecanoate (n-C14:0) → AMP + Phosphatidylethanolamine (ditetradecanoyl, n-C14:0) + Diphosphate  (cytosol)
   Genes: aas [STM3010]

112. 2-acyl-glycerophospho-glycerol acyltransferase (n-C14:0) (2AGPGAT140)
   2-Acyl-sn-glycero-3-phosphoglycerol (n-C14:0) + ATP + Tetradecanoate (n-C14:0) → AMP + Phosphatidylglycerol (ditetradecanoyl, n-C14:0) + Diphosphate  (cytosol)
   Genes: aas [STM3010]

113. Lysophospholipase L2 (2-acylglycerophosphotidate, n-C14:1) (LPLIPAL2A141), EC 3.1.1.5
   2-tetradec-7-enoyl-sn-glycerol 3-phosphate + H2O → Glycerol 3-phosphate + 2 H+ + Tetradecenoate (n-C14:1)  (cytosol)
   Genes: pldB [STM3961]

114. 2-acyl-glycerophospho-ethanolamine acyltransferase (n-C14:1) (2AGPEAT141)
   2-Acyl-sn-glycero-3-phosphoethanolamine (n-C14:1) + ATP + Tetradecenoate (n-C14:1) → AMP + Phosphatidylethanolamine (ditetradec-7-enoyl, n-C14:1) + Diphosphate  (cytosol)
   Genes: aas [STM3010]

115. 2-acyl-glycerophospho-glycerol acyltransferase (n-C14:1) (2AGPGAT141)
   2-Acyl-sn-glycero-3-phosphoglycerol (n-C14:1) + ATP + Tetradecenoate (n-C14:1) → AMP + Phosphatidylglycerol (ditetradec-7-enoyl, n-C14:1) + Diphosphate  (cytosol)
   Genes: aas [STM3010]